Organism: Mus musculus
Source: CORUM
Purification: anti bait coimmunoprecipitation
Reference: PMID 7889570

Subunits (3):
- Max (Max protein): Protein max 
- Mxd1 (MAX dimerization protein 1): Max dimerization protein 1 
- Sin3a (SIN3 transcription regulator family member A): Paired amphipathic helix protein Sin3a

Complex: Mad-Max-mSin3a complex
Mad-Max represses transcription by tethering mSin3 to DNA as a corepressor.
Functions: negative regulation of transcription, DNA-templated; DNA binding; nucleus
